Rv2282c regulon
Mycobacterium tuberculosis H37Rv, CoryneRegNet 7

Regulator gene: LysR family HTH-type transcriptional regulator

Activated targets (1):
- Rv2282c, LysR family HTH-type transcriptional regulator: experimental (Minch et al. 2015), PMID 25581030
